A drug

Properties:
* Formula: C2936H4624N786O889S41
* Exact mass: 66428.9331
* Mol weight: 66471.62

Efficacy:
* Blood volume supporter

The drug described above: Albumin human, recombinant (NF)
KEGG drug D09578

Comment:
* See Albumin

Cross-references:
* PubChem: 124490318
